Protein: APLNR (apelin receptor)
Species: Homo sapiens
Database: PhosphoSitePlus regulatory sites
Protein type: GPCR, family 1; Membrane protein, integral; Membrane protein, multi-pass; Receptor, GPCR
UniProt: P35414

Modified sites with a known effect (3):
- S335 phosphorylation: QSRCAGTsHSSSGEK | function: molecular association, regulation | protein binding: ARRB1 (induced); ARRB2 (induced) | note: BRET assay used for interaction | PMID 32863206
- S339 phosphorylation: AGTSHSSsGEKSASY | function: activity, induced; receptor internalization, induced; molecular association, regulation | protein binding: GRK2 (disrupted) | note: ERK1/2 activation | PMID 32863206
- S348 phosphorylation: EKSASYSsGHSQGPG | function: receptor internalization, induced; receptor desensitization, induced; molecular association, regulation; phosphorylation | protein binding: GRK5 (induced); ARRB1 (induced); GRK2 (induced); ARRB2 (induced) | note: enhanced ERK1/2 phosphorylation | PMID 25271156
